Pathway figure: API5 confers tumoral immune escape through FGF2-dependent cell survival pathway
Paper: API5 confers tumoral immune escape through FGF2-dependent cell survival pathway. Kyung Hee Noh, et al. Cancer Res. ;74(13):3556-3566. PMC4394897, F7
Automatic matches of the figure's words to Homo sapiens gene names (unchecked): BCL2L11, MAPK1, MAPK3, PRKCQ, PRKCG, FGF2, PRKCZ, PRKCB, API5, PRKCH, PRKCE, PRKCI, PRKCA, PRKCD, PRKD3

Caption: Overexpression of API5 upregulates FGF2 and FGFR1 signaling. Subsequent activation of PKCδ leads to ERK phosphorylation and facilitates ubiquitin-dependent degradation of the pro-apoptotic molecule, BIM.
